Relations of Homo sapiens CRYBA2 in Comparative Toxicogenomics Database, through Pathway Commons
This database curates links between chemicals and genes. Its gene-to-gene pairs are inferred by rule, often only because both genes are linked to the same chemical, so the cited papers may not show a direct effect.

CRYBA2 is affected by CGP 52608 [PMID 28238834]; Resveratrol [PMID 23557933]; all-trans-retinoic acid [PMID 23724009, 28689802]; benzo[a]pyrene [PMID 27901495]; cyclosporin A [PMID 27989131]; methylmercury chloride [PMID 27188386]; tebuconazole [PMID 30458266].
CRYBA2 is in a complex with RORA.